Pathway figure: ECM-integrin signalling coordinates with growth factor signalling to regulate efficient axon growth
Paper: Intracellular control of developmental and regenerative axon growth. Feng-Quan Zhou, et al. Philos Trans R Soc Lond B Biol Sci. 2006 Sep 29;361(1473):1575-1592. PMC1664665, Figure 3
Text mining of the figure suggests these Homo sapiens genes: ILK, CDC42, RHOA

Caption: ECM-integrin signalling coordinates with growth factor signalling to regulate efficient axon growth. PI3K and Raf-MEK-ERK are two major signalling pathways downstream of receptor tyrosine kinases (RTKs) activated by neurotrophic factors. Integrin signalling cascades activated upon ECM binding can interact with both of these pathways. Downstream of PI3K, integrin linked kinase (ILK) that binds to the β subunit of integrins is required for GSK-3 inactivation and the subsequent regulation of microtubule dynamics via various microtubule associated proteins (MAPs). ILK is also required for Rac/Cdc42 activation downstream of PI3K to regulate actin dynamics via actin binding proteins (ABPs). Integrin signalling may also directly regulate actin dynamics and growth cone motility by controlling two actin-based motor proteins, myosin X and myosin II. Interestingly, myosin X binds directly to the integrin β subunit and is also under the control of PI3K. Together, coordination between the integrin and PI3K pathways regulates local growth cone motility and axon assembly. ECM-integrin signalling can also regulate the Raf-MEK-ERK pathway downstream of RTK activation. Specifically, FAK and Src activation upon ECM-integrin engagement have been shown to activate the Raf-MEK-ERK pathway and the subsequent regulation of transcription factors. There is also evidence that Rac/Cdc42 is able to cross talk with the Raf-MEK-ERK pathway and regulate gene expression. In summary, integrin signalling interacts with PI3K and Raf-MEK-ERK pathways to regulate both the genetic programme and local signalling during neurotrophic factor-induced axon growth.
